One subsystem of ic_1306, a genome-scale metabolic model of Escherichia coli CFT073: 21 reactions and 23 genes.

1. 3-deoxy-D-arabino-heptulosonate 7-phosphate synthetase, EC 2.5.1.54
   D-Erythrose 4-phosphate + H2O + Phosphoenolpyruvate -> 2-Dehydro-3-deoxy-D-arabino-heptonate 7-phosphate + Phosphate  (cytosol)
   Genes: C_RS14845 or C_RS03930 or C_RS09935
   Rhea 14718, 14719; KEGG R01826; MetaNetX MNXR97218

2. 3-dehydroquinate synthase, EC 4.2.3.4
   2-Dehydro-3-deoxy-D-arabino-heptonate 7-phosphate -> 3-Dehydroquinate + Phosphate  (cytosol)
   Genes: C_RS19700
   Rhea 21968, 21970; KEGG R03083; MetaNetX MNXR97447

3. 3-dehydroquinate dehydratase, irreversible, EC 4.2.1.10
   3-Dehydroquinate -> 3-Dehydroshikimate + H2O  (cytosol)
   Genes: C_RS09870
   Rhea 21099, 21097; KEGG R03084; MetaNetX MNXR97449

4. Shikimate dehydrogenase, EC 1.1.1.25, 1.1.1.282
   3-Dehydroshikimate + H+ + NADPH <-> NADP+ + Shikimate  (cytosol)
   Genes: C_RS09865 or C_RS19180
   Rhea 17739, 17738; KEGG R02413; MetaNetX MNXR104378

5. Shikimate kinase, EC 2.7.1.71
   ATP + Shikimate -> ADP + H+ + Shikimate 5-phosphate  (cytosol)
   Genes: C_RS19705 or C_RS02290
   Rhea 13121, 13122; KEGG R02412; MetaNetX MNXR104379

6. 3-phosphoshikimate 1-carboxyvinyltransferase, EC 2.5.1.19
   Phosphoenolpyruvate + Shikimate 5-phosphate <-> 5-O-(1-Carboxyvinyl)-3-phosphoshikimate + Phosphate  (cytosol)
   Genes: C_RS04935
   Rhea 21259, 21257; KEGG R03460; MetaNetX MNXR103226

7. Chorismate synthase, EC 4.2.3.5
   5-O-(1-Carboxyvinyl)-3-phosphoshikimate -> Chorismate + Phosphate  (cytosol)
   Genes: C_RS13630
   Rhea 21020, 21023; KEGG R01714; MetaNetX MNXR96709

8. Anthranilate synthase, EC 4.1.3.27
   Chorismate + L-Glutamine -> Anthranilate + L-Glutamate + H+ + Pyruvate  (cytosol)
   Genes: C_RS08085 and C_RS08090
   Rhea 21734, 21733; KEGG R00986; MetaNetX MNXR95843

9. Acetyl-CoA:anthranilate acetyltransferase
   Acetyl-CoA + Anthranilate -> N-Acetylanthranilate + CoA  (cytosol)
   Genes: C_RS08900
   Rhea 28551, 28550; MetaNetX MNXR95213

10. Anthranilate phosphoribosyltransferase, EC 2.4.2.18
   Anthranilate + 5-Phospho-alpha-D-ribose 1-diphosphate -> Diphosphate + N-(5-Phospho-D-ribosyl)anthranilate  (cytosol)
   Genes: C_RS08085
   Rhea 11771, 11770; KEGG R01073; MetaNetX MNXR95842

11. Phenylalanine transaminase, EC 2.6.1.57, 2.6.1.5, 2.6.1.9, 2.6.1.1
   2-Oxoglutarate + L-Phenylalanine <-> L-Glutamate + Phenylpyruvate  (cytosol)
   Genes: C_RS23830 or C_RS05035 or C_RS22140
   Rhea 25153, 25155; KEGG R00694; MetaNetX MNXR126234

12. Tyrosine transaminase, EC 2.6.1.57, 2.6.1.5, 2.6.1.9, 2.6.1.1
   2-Oxoglutarate + L-Tyrosine <-> 3-(4-Hydroxyphenyl)pyruvate + L-Glutamate  (cytosol)
   Genes: C_RS23830 or C_RS05035
   Rhea 15094, 15096; KEGG R00734; MetaNetX MNXR105000

13. Tryptophanase (L-tryptophan), EC 4.1.99.1
   H2O + L-Tryptophan <-> Indole + Ammonium + Pyruvate  (cytosol)
   Genes: C_RS21845
   Rhea 19556, 19553; KEGG R00673; MetaNetX MNXR104941

14. Tryptophan synthase (indole), EC 4.2.1.122, 4.2.1.20
   Indole + L-Serine -> H2O + L-Tryptophan  (cytosol)
   Genes: C_RS08070 and C_RS08075
   Rhea 26436, 26435; KEGG R00674; MetaNetX MNXR104946

15. Chorismate mutase, EC 5.4.99.5
   Chorismate -> Prephenate  (cytosol)
   Genes: C_RS14835 or tyrA
   Rhea 13897, 13899; KEGG R01715; MetaNetX MNXR96708

16. Prephenate dehydrogenase, EC 1.3.1.12
   NAD+ + Prephenate -> 3-(4-Hydroxyphenyl)pyruvate + CO2 + NADH  (cytosol)
   Genes: tyrA
   Rhea 13872, 13870; KEGG R01728; MetaNetX MNXR103121

17. Prephenate dehydratase, EC 4.2.1.91, 4.2.1.51
   H+ + Prephenate -> CO2 + H2O + Phenylpyruvate  (cytosol)
   Genes: C_RS14835
   Rhea 21648, 21649; KEGG R01373; MetaNetX MNXR126086

18. Quinate dehydrogenase, EC 1.1.1.24, 1.1.1.282
   NAD+ + Quinate <-> 3-Dehydroquinate + 2 H+ + NADH  (cytosol)
   Genes: C_RS09865
   Rhea 22365, 22367; KEGG R01872; MetaNetX MNXR103398

19. Phospho-L-tyrosine phosphatase (periplasmic)
   H2O + Phosphotyrosine -> Phosphate + L-Tyrosine  (periplasm)
   Genes: C_RS23880
   Rhea 30866, 30863; MetaNetX MNXR104998

20. Tryptophan synthase (indoleglycerol phosphate), EC 4.1.2.8, 4.2.1.20
   C'-(3-Indolyl)-glycerol 3-phosphate -> Glyceraldehyde 3-phosphate + Indole  (cytosol)
   Genes: C_RS08070 and C_RS08075
   Rhea 14082, 14081; KEGG R02340; MetaNetX MNXR99889

21. Tryptophan synthase (indoleglycerol phosphate), EC 4.2.1.20
   C'-(3-Indolyl)-glycerol 3-phosphate + L-Serine -> Glyceraldehyde 3-phosphate + H2O + L-Tryptophan  (cytosol)
   Genes: C_RS08070 and C_RS08075
   Rhea 10535, 10533; KEGG R02722; MetaNetX MNXR104343

Genes: C_RS08900, C_RS08085, C_RS08090, C_RS19700, C_RS14845, C_RS03930, C_RS09935, C_RS09870, C_RS13630, C_RS14835, tyrA, C_RS23830, C_RS05035, C_RS22140, C_RS04935, C_RS09865, C_RS19180, C_RS19705, C_RS02290, C_RS23880, C_RS21845, C_RS08070, C_RS08075

Subsystem: Tyrosine, Tryptophan, and Phenylalanine Metabolism